Riboflavin Metabolism in Mus musculus
Subsystem of iMM1415, a genome-scale metabolic model of Mus musculus. It holds 3 reactions and 3 genes.

1. FAD diphosphatase (FADDP), EC 3.6.1.18, 3.6.1.9
   FAD + H2O => AMP C10H12N5O7P + FMN C17H19N4O9P + 2 H+  (cytosol)
   Genes: Enpp1
   Rhea 13890, 13889; KEGG R00160; MetaNetX MNXR99209

2. Acid phosphatase (FMN) (ACP1_FMN), EC 3.1.3.102, 3.1.3.2
   FMN C17H19N4O9P + H2O => Phosphate + Riboflavin C17H20N4O6  (cytosol)
   Genes: Acp1 or Acp1 or Acp1
   Rhea 35590, 35589; KEGG R00548; MetaNetX MNXR95393

3. FMN adenylyltransferase (FMNAT), EC 2.7.7.2
   ATP C10H12N5O13P3 + FMN C17H19N4O9P + H+ => FAD + Diphosphate  (cytosol)
   Genes: Flad1 or Flad1
   Rhea 17239, 17240; KEGG R00161; MetaNetX MNXR95501

Genes: Acp1, Enpp1, Flad1